Regulog: DVU2894 - Desulfovibrionales
Species: Desulfovibrionales
Database: RegPrecise 3
Biological process: Motility
Regulator family: Fis
Regulator type: Transcription factor
Genomes: Desulfovibrio desulfuricans G20 (6 genes); Desulfovibrio vulgaris Hildenborough (8 genes); Desulfovibrio vulgaris str. Miyazaki F (3 genes); Lawsonia intracellularis PHE/MN1-00 (6 genes); Desulfovibrio piger ATCC 29098 (2 genes); Desulfohalobium retbaense DSM 5692 (11 genes); Desulfovibrio desulfuricans subsp. desulfuricans str. ATCC 27774 (7 genes); Desulfomicrobium baculatum DSM 4028 (3 genes); Desulfovibrio salexigens DSM 2638 (3 genes); Desulfovibrio magneticus RS-1 (3 genes)
Most common sites: TGTCAAGTTGCTGACA, CATCAATCTCTTGACG, TGTCACTCTGTTGACA, AGTCAATTTCTTGACC, CGTCATGTTTTTGACA, CGTCATTGCCCTGACA

Regulated gene orthologs, most conserved first:
- fliP (flagellar biosynthetic protein FliP): 2 of 10 genomes (Dde_3583, DVU0044)
- fliQ (flagellar biosynthetic protein FliQ): 2 of 10 genomes (Dde_3582, DVU0043)
- flrA (sigma-54 dependent transcriptional regulator, Fis family): 2 of 10 genomes (Dde_2959, DVU2894)
- fliN (Flagellar motor switch protein FliN): 1 of 10 genomes (DVU0046)
- flgG (Flagellar L-ring protein FlgH): 1 of 10 genomes (LI0743)
- flgI (Flagellar P-ring protein FlgI): 1 of 10 genomes (LI0744)
- flgJ (Flagellar protein FlgJ [peptidoglycan hydrolase] (EC 3.2.1.-)): 1 of 10 genomes (LI0745)
